# Ciliatocholate
KEGG compound C05683
Also called: Ciliatocholic acid; 2-Aminoethylphosphocholate

## Properties
- Formula: C26H46NO7P
- Exact mass: 515.3012
- Mol weight: 515.62

## Reactions
- 2-Aminoethylphosphonate <=> Ciliatocholate (R04252)

## Pathways
- Phosphonate and phosphinate metabolism (map00440)

## Classification
- Lipids > ST  Sterol lipids > ST04 Bile acids and derivatives > ST0402 C26 bile acids, alcohols, and derivatives

## Cross-references
- PubChem: 7990
- ChEBI: 1019
- NIKKAJI: J2.758.807G
